A KEGG ortholog group

Diseases
  Macular dystrophy (H01770)

Functional classification
  KEGG Orthology (KO) > Brite Hierarchies > Protein families: signaling and cellular processes > Lectins
  Lectins > C-Type lectins > Others

This ortholog is C-type lectin domain family 3 member B.
KEGG ortholog K17520
Symbol: CLEC3B

Genes in model organisms
  Homo sapiens (human): CLEC3B
  Mus musculus (house mouse): Clec3b
  Rattus norvegicus (rat): Clec3b
  Danio rerio (zebrafish): clec3ba

References
  Kastrup JS et al. Structure of the C-type lectin carbohydrate recognition domain of human tetranectin. Acta Crystallogr D Biol Crystallogr 54:757-66 (1998) PMID:9757090
